GMP reductase (EC 1.7.1.7): catalytic mechanism

Guanosine monophosphate reductase (GMPR) is crucial for catalysis of the irreversible GMP deamination to IMP with the use of NADPH. It converts nucleobase, nucleoside and nucleotide derivatives of G to A nucleotides, and thus maintains the intracellular balance of A and G nucleotides. GMP is a homotetramer with mixed alpha helices and beta sheets.The monomers are stabilised by interactions across their edges and through Cys-Cys bonds. GMPR1 inhibitors are tested for applications is treating Alzheimer's disease and the increase of GMPR expression is linked to suppression of melanoma cancers.
Reference protein: GMP reductase 1, GMPR (P36959) of Homo sapiens (Human)
Reaction: guanosine 5'-monophosphate(2-) (CHEBI:58115) + 2 hydron (CHEBI:15378) + NADPH(4-) (CHEBI:57783) => IMP(2-) (CHEBI:58053) + NADP(3-) (CHEBI:58349) + ammonium (CHEBI:28938)

Mechanism proposal 1 (rating 3 of 3): The reaction is two step process. The Thr188 and Glu289 dyad activate the amino group by donating a proton to it. In concert Cys186 performs a nucleophilic attack on the C2 atom of GMP resulting in the formation of a C-S bond between the enzyme and substrate. This C-S bond is then cleaved by the addition of a hydride from NADPH to the C2 atom of the substrate.
Step 1. Cys186 performs a nucleophilic attack on C2 of the GMP. In concert Thr188 acts as a proton relay between Glu289 and the leaving amino group.
Step 2. NADPH then donates a hydride to the C2 atom of GMP. This breaks the C-S bond formed by Cys186.
Chemical components: enzyme-substrate complex formation, overall product formed, bimolecular nucleophilic substitution, hydride transfer, enzyme-substrate complex cleavage, intramolecular rearrangement, proton transfer
References: Cofactor mobility determines reaction outcome in the IMPDH and GMPR (β-α)8 barrel enzymes. (PMID:22037469); Crystal structure of human guanosine monophosphate reductase 2 (GMPR2) in complex with GMP. (PMID:16359702); Substrate and Cofactor Dynamics on Guanosine Monophosphate Reductase Probed by High Resolution Field Cycling 31P NMR Relaxometry. (PMID:27613871); Dynamic Characteristics of Guanosine-5'-monophosphate Reductase Complexes Revealed by High-Resolution 31P Field-Cycling NMR Relaxometry. (PMID:29547266)

Catalytic residues:
- Cys186 (Cys186 in PDB 2ble chain A, CATH 3.20.20.70): nucleofuge, nucleophile
- Thr188 (Thr188 in PDB 2ble chain A, CATH 3.20.20.70): proton acceptor, proton donor, proton relay
- Glu289 (Glu289 in PDB 2ble chain A, CATH 3.20.20.70): proton donor
